# Simenepag isopropyl (USAN)
KEGG drug D09963

## Properties
- Formula: C26H35NO5S
- Exact mass: 473.2236
- Mol weight: 473.63

## Efficacy
- Antiglaucoma

## Comment
- Treatment of glaucoma, ocular hypertension
- Chemical structure group: DG02024

## Cross-references
- CAS: 910562-13-9
- PubChem: 135626687
- LigandBox: D09963
